Type: synthetic organic

Targets:
1. PAR2 [F2RL1] (antagonist; pIC50 5.9; human; PMID 26140338)
2. PAR2 [F2RL1] (antagonist; pIC50 4.8; human; PMID 26140338)

Ligand: C391